4-aminobutyrate aminotransferase, mitochondrial (ABAT, UniProt P80404)

Organism: Homo sapiens
Cofactors: Pyridoxal 5'-phosphate
EC: 2.6.1.19; 2.6.1.22
Copies in the complex: 2

Reactions catalysed:
β-Alanine + Oxoglutaric acid => Malonic semialdehyde + L-Glutamic acid
γ-Aminobutyric acid + Oxoglutaric acid <=> Succinic acid semialdehyde + L-Glutamic acid
(S)-beta-Aminoisobutyric acid + Oxoglutaric acid <=> (S)-Methylmalonic acid semialdehyde + L-Glutamic acid
(S)-beta-Aminoisobutyric acid => (S)-Methylmalonic acid semialdehyde
β-Alanine => β-Alanine
β-Alanine => Malonic semialdehyde

Function:
Catalyzes the conversion of gamma-aminobutyrate and L-beta-aminoisobutyrate to succinate semialdehyde and methylmalonate semialdehyde, respectively. Can also convert delta-aminovalerate and beta-alanine.